Pathway figure: Role of membrane cholesterol in spontaneous exocytosis at frog neuromuscular synapses: reactive oxygen species–calcium interplay
Paper: Role of membrane cholesterol in spontaneous exocytosis at frog neuromuscular synapses: reactive oxygen species–calcium interplay. Alexey M Petrov, et al. J Physiol. 2014 Nov 15;592(Pt 22):4995-5009. PMC4259539, F7

Caption: Decreases in cholesterol cause increases in the activity of membrane-bound NADPH oxidase (Nox), resulting in increased ROS production. Consequently, the amount of ROS is enhanced both in the extra- and in the intracellular spaces. This leads to stimulation of TRPV channels, thus admitting Ca2+ to the cytoplasm. The rise in intracellular Ca2+ may maintain spontaneous exocytosis at high levels. Ca2+ may activate phosphatase 2B (calcineurin, CaN), which has effects on proteins involved in the synaptic vesicle cycle, and may thus facilitate both recruitment of synaptic vesicles from pools for exocytosis and compensatory endocytosis. This pathway could be recruited along with others, as cholesterol depletion potentiated spontaneous exocytosis much less when any of the components of the NADPH oxidase–ROS–TRPV–Ca2+–calcineurin pathway were blocked.
